AGPAT2 (Homo sapiens): relations recorded in Comparative Toxicogenomics Database
This database curates links between chemicals and genes. Its gene-to-gene pairs are inferred by rule, often only because both genes are linked to the same chemical, so the cited papers may not show a direct effect.

AGPAT2 has its expression controlled by ANGPTL4 [PMID 28842503]; NOG [PMID 27188386]; TNF [PMID 30547786].
AGPAT2 is affected by 17beta-estradiol [PMID 23019147]; 2,3,7,8-tetrachlorodibenzodioxine [PMID 20106945, 21570461, 21632981, 22298810, 26377647, 33387578]; 5-aza-2'-deoxycytidine [PMID 17908484]; Bisphenol B [PMID 34186270]; Delta(9)-tetrahydrocannabinol [PMID 29691375]; GW 4064 [PMID 30611723]; GW 7647 [PMID 30611723]; GW 9662 [PMID 34756920]; Lactic Acid [PMID 30851411]; N(alpha)-methyl-L-tryptophan [PMID 31054353]; O-methyleugenol [PMID 32234424]; Selenium [PMID 19244175]; Vitamin E [PMID 19244175]; acrylamide [PMID 32763439]; aflatoxin B1 [PMID 20106945, 30157460]; anandamide [PMID 34756920]; benzo[a]pyrene [PMID 19770486, 20106945, 21715664, 22228805, 27901495, 30157460 and 1 more]; bisphenol A [PMID 34186270]; butan-1-ol [PMID 29432896]; cadmium atom [PMID 35301059]; chlorpyrifos [PMID 34756920]; cisplatin [PMID 27594783]; copper(II) sulfate [PMID 19549813, 19789285]; cyclosporin A [PMID 20106945, 25562108]; dexamethasone [PMID 25047013].
AGPAT2 is affected by diethylstilbestrol [PMID 36621641]; dorsomorphin [PMID 27188386]; entinostat [PMID 26272509, 27188386]; ethanol [PMID 29432896]; gemcitabine [PMID 17039268]; genistein [PMID 23019147]; hexadecanoic acid [PMID 30547786]; hydralazine [PMID 17183730]; obeticholic acid [PMID 27939613]; oleic acid [PMID 30547786, 30611723]; oleoyl ethanolamide [PMID 34756920]; paracetamol [PMID 22230336, 29067470]; sunitinib [PMID 31533062]; temozolomide [PMID 31758290]; testosterone [PMID 33359661]; tris(2-butoxyethyl) phosphate [PMID 29024780]; urethane [PMID 28818685]; valproic acid [PMID 17183730, 25979313].